# Lumirhodopsin <=> Metarhodopsin
KEGG reaction R06194

Equation
Lumirhodopsin <=> Metarhodopsin

Compounds
- Lumirhodopsin (C05915, C20H28R)
- Metarhodopsin (C05916, C20H28R)

Pathways
- Retinol metabolism (map00830)

Comment
- spontaneous
